Organism: Homo sapiens
Source: ICELLNET complex, subfamily

Members (22):
- ANXA2, BGN, CXCR4, DCN, DEFB4A, FGA, FGB, FGG, PRG4, RNASE2, RNASET2, S100A8, S100A9, SFTPA1, SFTPA2, TLR2, TLR4, TLR5, TLR6, TLR8, VCAN, ZG16B

Category: TLR